RDN5-4 (SGD:S000029708)
Organism: Saccharomyces cerevisiae S288C
Type: Gene Ontology causal activity model

Annotated activities:
- RDN5-4 acts in cytoplasmic translation [PMID 16047201]
- RDN5-4 has structural constituent of ribosome [PMID 16047201]
Other statements:
- RDN5-4 (part of cytosolic large ribosomal subunit) [PMID 16047201]